Outline of T-cell development and T-cell gene regulatory network
Dynamic control of the T-cell specification gene regulatory network. Ellen V. Rothenberg. Curr Opin Syst Biol. ;18:62-76. PMC7015151, F1

A. Diagram of mouse T-cell developmental stages in the mouse. Cells in early T-cell developmental stages are called “DN” for CD4, CD8 “double negative” (in later stages, the cells express either or both of these markers). The most primitive cells in any cohort of DN cells are Early T-cell Precursors (ETPs: Kit+ CD44+ CD25−), then DN2a (Kit++ CD44+ CD25+), DN2b (Kitint CD44+ CD25+), and DN3a (Kitlow CD44low CD25+ CD28−). If and only if TCR gene recombination happens successfully in DN3a cells so that a TCR protein can be expressed, the cells can differentiate further in the T cell pathway. Cells successfully expressing a TCRβ chain through a process dependent on Rag1, Rag2, Dntt, and auxiliary signaling molecules (CD3γ, δ, ε and others) proceed to CD4+ CD8+ (DP) stage, when both chains of the αβ TCR are first expressed, and then to other stages beyond the scope of this review.B. Simplified summary of expression patterns of regulatory genes and cytokine receptors through early T-cell developmental stages until full TCR expression. Approximate “on” and “off” states are depicted; more quantitative modulation occurs for some factors.C. Schematic contrasting the expression patterns of PU.1, Bcl11b, and E proteins relative to T-cell lineage commitment. Vertical axis approximates log scale values (~100 fold range). “E proteins”: combination of E2A (stably expressed) with HEB (moderately increasing during T-cell specification). Expression patterns of TCF1 (Tcf7) and Runx1 are also shown.C. Venn diagrams showing the independent but intersecting effects of PU.1, Bcl11b, and E proteins (E2A and/or HEB) relative to each other as determined by genome-wide transcriptome analysis in acute stage-specific gene knockout experiments. Left panel, dark purple intersection: genes repressed by all three factors are enriched for innate lymphoid program genes. Data for PU.1, from [] Table S5, represent effects of acute PU.1 deletion in adult bone marrow-derived DN2a-DN2b cells. Data for Bcl11b, from [] Table S3, represent genes that are significantly differentially expressed in at least two of three Bcl11b gene knockout protocols used in adult intrathymic or adult bone marrow-derived DN2b-DN3 cells. Data for E proteins represent the effects of a double knockout of E2A and HEB (Tcf3 and Tcf12) using Il7r-Cre in fetal ETP cells from [](GSE95337). Note that fetal ETPs precociously express many genes that are only expressed in more advanced adult pro-T cells, as well as genes expressed in adult ETPs [,,].

Possible Homo sapiens genes, matched automatically to the figure's text: HOXA9, MEIS1, LMO2, MEF2C, GFI1B, HHEX, BCL11A, SPI1, KIT, MYCN, LYL1, ERG, HES1, TCF7, GATA3, BCL11B, LEF1, ETS1, RAG2, RAG1, MYB, GFI1, RUNX1, TCF12, IKZF1, RORC
